Olfr365 (MGI:MGI:3030199)
Organism: Mus musculus
Type: Gene Ontology causal activity model

Annotated activities:
- Or1l4 acts causally upstream of or within G protein-coupled receptor signaling pathway [PMID 14611657]
- Or1l4 acts causally upstream of or within sensory perception of smell [PMID 14611657]
- Or1l4 has olfactory receptor activity [PMID 14611657]
Other statements:
- Or1l4 (located in membrane) [PMID 14611657]